One subsystem of Haecon_GEMv05, a genome-scale metabolic model of Haemonchus contortus: 11 reactions and 7 genes.

reaction | equation | compartment | EC | gene rule | PMID
MAR07197 | [protein] + serine → [protein]-L-serine + H2O | cytosol | - | - | -
MAR07436 | [protein]-L-serine + UDP-N-acetyl-D-galactosamine → H+ + Tn-antigen + UDP | Golgi apparatus | 2.4.1.41 | V3C99_002443 or V3C99_002467 or V3C99_009373 or V3C99_014928 or V3C99_015549 | -
MAR07180 | Tn-antigen + UDP-N-acetylglucosamine → G00031 + H+ + UDP | Golgi apparatus | 2.4.1.102 | V3C99_014729 | -
MAR07438 | Tn-antigen + UDP-galactose → H+ + T-antigen + UDP | Golgi apparatus | 2.4.1.122 | V3C99_001869 | -
MAR07440 | T-antigen + UDP-N-acetylglucosamine → core 2 + H+ + UDP | Golgi apparatus | 2.4.1.102 | V3C99_014729 | -
MAR08256 | Tn-antigen + UDP-N-acetyl-D-galactosamine → core 5 + H+ + UDP | Golgi apparatus | - | - | -
MAR08257 | Tn-antigen + UDP-N-acetylglucosamine → core 6 + H+ + UDP | Golgi apparatus | - | V3C99_014729 | -
MAR08258 | core 6 + UDP-galactose → F1alpha + H+ + UDP | Golgi apparatus | - | - | -
MAR08260 | Tn-antigen + UDP-N-acetyl-D-galactosamine → core 7 + H+ + UDP | Golgi apparatus | - | - | -
MAR08261 | Tn-antigen + UDP-galactose → core 8 + H+ + UDP | Golgi apparatus | - | - | -
Galnac Transferase, Golgi Apparatus | UDP-N-acetyl-D-galactosamine + Protein-Linked Serine Or Threonine Residue (O-Glycosylation Site) → H+ + Tn-antigen + UDP | Golgi apparatus | 2.4.1.41 | V3C99_002443 or V3C99_002467 or V3C99_009373 or V3C99_014928 or V3C99_015549 | 10767557, 12417297, 12507512, 12634319, 15147861, 9765313

Subsystem: O-glycan metabolism